p2rx7 (ZFIN:ZDB-GENE-030319-6)
GO-CAM causal activity model. Organism: Danio rerio.

Annotated activities:
- p2rx7 has ATP-gated ion channel activity [PMID 25645917]
- p2rx7 has extracellularly ATP-gated monoatomic cation channel activity [PMID 14580944]
- p2rx7 acts causally upstream of or within monoatomic cation transport [PMID 14580944]
- p2rx7 acts causally upstream of or within calcium ion import across plasma membrane [PMID 25645917]
- p2rx7 acts causally upstream of or within macrophage chemotaxis [PMID 24203886]
Other statements:
- p2rx7 (located in plasma membrane) [PMID 16837047]